Organism: Mus musculus

Ligands in cell-cell communication lists:
1. Slurp1 (Secreted Ly-6/uPAR-related protein 1): listed by CellChatDB v2, CellTalkDB, LIANA mouse consensus; SLURP signalling; secreted signaling; KEGG: mmu04080; PMID 29545933, 19023966
2. Slurp2 (Secreted Ly-6/uPAR domain-containing protein 2): listed by CellChatDB v2, OmniPath ligrecextra; SLURP signalling; secreted signaling; KEGG: mmu04080; PMID 27485575
3. Zp3 (Zona pellucida sperm-binding protein 3): listed by ConnectomeDB2025, LIANA mouse consensus; PMID 22577141
4. Acetylcholine: listed by MEBOCOST; metabolite receptor; PMID 32321403
5. Ach (made or released through Chat+Slc18a3): listed by NeuronChatDB; Neurotransmitter
6. Slc10a4+Chat: listed by CellChatDB v2; Ach signalling; non-protein signaling; PMID 33674322, 25176177
7. Slc18a3+Chat: listed by CellChatDB v2; Ach signalling; non-protein signaling; PMID 33674322
8. Slc5a7+Chat: listed by CellChatDB v2; Ach signalling; non-protein signaling; PMID 33674322

Receptor: Chrna7
Protein name: Neuronal acetylcholine receptor subunit alpha-7